L-asparagine biosynthesis in Salmonella schwarzengrund (strain CVM19633)

Class: Amino-acid biosynthesis

Sub-pathway: L-asparagine from L-aspartate (ammonia route)
Step 1 of 1: Aspartate--ammonia ligase, gene asnA (SeSA_A4089), UniProt B4TN45, EC 6.3.1.1
  L-aspartate + NH4(+) + ATP = L-asparagine + AMP + diphosphate + H(+) [RHEA:11372]
  Location: Cytoplasm
  Evidence for the pathway: by sequence model
